Caption: The main steps of MVA pathway. MVA pathway, also known as cholesterol/isoprenoid biosynthetic pathway, is a pivotal metabolic pathway expressed in all mammalian cells. It leads to the production of several end-products, required for the proper functioning of cell physiology. HMGR represents the key and rate-limiting enzyme of the whole pathway, and is responsible for the conversion of HMG-CoA into MVA. HMGR is strongly inhibited by statins.
Paper: Statins and the Brain: More than Lipid Lowering Agents?. Anna Fracassi, et al. Curr Neuropharmacol. 2019 Jan;17(1):59-83. PMC6341496, F1
Pathway figure: MVA pathway
